Antiparkinson Agents
Rattus norvegicus, Comparative Toxicogenomics Database, MeSH D000978

Interactions in context:
- Antiparkinson Agents inhibits the reaction [Rotenone results in decreased expression of BAX mRNA] (PMID 21807080)
- Antiparkinson Agents inhibits the reaction [Rotenone results in decreased expression of BCL2 mRNA] (PMID 21807080)
- Antiparkinson Agents inhibits the reaction [Rotenone results in decreased expression of SOD2 mRNA] (PMID 21807080)
- Antiparkinson Agents inhibits the reaction [Rotenone results in decreased expression of TNF mRNA] (PMID 21807080)
